Organism: Pseudarthrobacter chlorophenolicus (strain ATCC 700700 / DSM 12829 / CIP 107037 / JCM 12360 / KCTC 9906 / NCIMB 13794 / A6) (Arthrobacter chlorophenolicus)

Sub-pathway: isopentenyl diphosphate from 1-deoxy-D-xylulose 5-phosphate
Step 1 of 6: 1-deoxy-D-xylulose 5-phosphate reductoisomerase, gene dxr (Achl_1411), UniProt B8HFR2, EC 1.1.1.267
  1-deoxy-D-xylulose 5-phosphate + NADPH + H(+) => 2-C-methyl-D-erythritol 4-phosphate + NADP(+) [RHEA:13717]
  Cofactors: Mg(2+), Mn(2+)
  Function: Catalyzes the NADPH-dependent rearrangement and reduction of 1-deoxy-D-xylulose-5-phosphate (DXP) to 2-C-methyl-D-erythritol 4-phosphate (MEP).
  Evidence for the pathway: by sequence model
Step 3 of 6: 4-diphosphocytidyl-2-C-methyl-D-erythritol kinase, gene ispE (Achl_1284), UniProt B8HF09, EC 2.7.1.148
  4-CDP-2-C-methyl-D-erythritol + ATP = 4-CDP-2-C-methyl-D-erythritol 2-phosphate + ADP + H(+) [RHEA:18437]
  Function: Catalyzes the phosphorylation of the position 2 hydroxy group of 4-diphosphocytidyl-2C-methyl-D-erythritol.
  Evidence for the pathway: by sequence model
Step 4 of 6: 2-C-methyl-D-erythritol 2,4-cyclodiphosphate synthase, gene ispF (Achl_0854), UniProt B8HCR6, EC 4.6.1.12
  4-CDP-2-C-methyl-D-erythritol 2-phosphate = 2-C-methyl-D-erythritol 2,4-cyclic diphosphate + CMP [RHEA:23864]
  Cofactors: a divalent metal cation
  Evidence for the pathway: by sequence model
Step 5 of 6: 4-hydroxy-3-methylbut-2-en-1-yl diphosphate synthase (flavodoxin), gene ispG (Achl_1416), UniProt B8HG44, EC 1.17.7.3
  (2E)-4-hydroxy-3-methylbut-2-enyl diphosphate + oxidized [flavodoxin] + H2O + 2 H(+) = 2-C-methyl-D-erythritol 2,4-cyclic diphosphate + reduced [flavodoxin] [RHEA:43604]
  Cofactors: [4Fe-4S] cluster
  Function: Converts 2C-methyl-D-erythritol 2,4-cyclodiphosphate (ME-2,4cPP) into 1-hydroxy-2-methyl-2-(E)-butenyl 4-diphosphate.
  Evidence for the pathway: by sequence model

Pathway: isopentenyl diphosphate biosynthesis via DXP pathway (isoprenoid biosynthesis) in Pseudarthrobacter chlorophenolicus (strain ATCC 700700 / DSM 12829 / CIP 107037 / JCM 12360 / KCTC 9906 / NCIMB 13794 / A6) (Arthrobacter chlorophenolicus).
